Drug: Nitroscanate (USAN/INN)
KEGG drug D05193

[Properties]
* Formula: C13H8N2O3S
* Exact mass: 272.0256
* Mol weight: 272.28

[Efficacy]
* Anthelmintic (veterinary)

[Cross-references]
* CAS: 19881-18-6
* PubChem: 47206912
* LigandBox: D05193
* NIKKAJI: J11.029I
